A lipid-related gene of Mus musculus (LIPID MAPS Proteome Database).

GO function: epoxide hydrolase activity (IEA); lipid phosphatase activity (IEA); magnesium ion binding (IEA); toxic substance binding (IEA)
GO process: cholesterol homeostasis (IEA); phospholipid dephosphorylation (IEA); positive regulation of gene expression (IEA); regulation of cholesterol metabolic process (IEA); stilbene catabolic process (IEA)
GO component: extracellular vesicular exosome (IEA); peroxisome (IEA)
Domains: Alpha/Beta hydrolase fold; Alpha/beta hydrolase fold-1; Epoxide hydrolase-like; HAD hydrolase, subfamily IA; HAD-like domain

Together, these records describe Ephx2, epoxide hydrolase 2, cytoplasmic (Mus musculus).